MNXR121230: methionyl aminopeptidase

Reaction: N-terminal L-methionyl-L-valine residue + H2O = L-valyl group + L-methionine
Not balanced or not checked.
Compounds:
- N-terminal L-methionyl-L-valine residue (MNXM163495; chebi:133403), C10H20N2O2S*, charge 1, SMILES [*]C(=O)[C@@H](NC(=O)[C@@H]([NH3+])CCSC)C(C)C
- H2O (WATER; mnx:WATER), H2O, charge 0, SMILES [H]O[H]
- L-valyl group (MNXM59592; chebi:32853), C5H10NO*, charge 0, SMILES [*]C(=O)[C@@H](N)C(C)C
- L-methionine (MNXM738804; chebi:57844), C5H11NO2S, charge 0, SMILES CSCC[C@H]([NH3+])C(=O)[O-]
EC numbers: 3.4.11.18 (methionyl aminopeptidase)

The same reaction in each source database:
- MetaCyc RXN-17878: an N-terminal-L-methionyl-L-valyl-[protein] + H2O => an N-terminal L-valyl-[protein] + L-methionine
- ModelSEED rxn40848: H2O + L-methionyl-L-valyl-Protein = L-Methionine + N-terminal-L-valine
